Type: microRNA
Organism: Homo sapiens

Curated causal relations that act on it:
1. SPI1 (Transcription factor PU.1) increases the expression of [this microRNA] by transcriptional regulation (indirect).
  Evidence (PMID 23132946; Homo sapiens): We then showed that ectopic expression of MLL fusion genes in both human and mouse normal hematopoietic stem/progenitor cells could significantly down-regulate endogenous expression of miR-495 and that the depletion of MLL fusions resulted in the up-regulation of miR-495. Thus, our data suggest that there is an MLL-fusion–mediated negative regulation of the production of miR-495 in hematopoietic cells.

Regulated entity: miR-338
Identifier: URS000075E706_9606